Target: SYNJ2
Organism: Homo sapiens
Identifier: O15056
Protein name: Polyphosphatidylinositol phosphatase SYNJ2

Regulation collected from pathway and interaction resources:
ABL1 (Tyrosine-protein kinase ABL1) activates SYNJ2 [DOMINO, SPIKE; PMID 17474147, 15659545, 20841568]
SRC (Proto-oncogene tyrosine-protein kinase Src) acts on SYNJ2 [PhosphoSite, REACH, RLIMS-P, Sparser, iPTMnet; PMID 23076136]
Signalling regulators without a cited paper, each activates SYNJ2: AKT1, PPP3CA, PPP3CB, PPP3CC, RPS6KB1 [Wang]
AR (Androgen receptor) regulates transcription of SYNJ2 [HTRIdb; PMID 20610535]
FOXP3 (Forkhead box protein P3) regulates transcription of SYNJ2 [HTRIdb; PMID 20554955]
ZNF263 (Zinc finger protein 263) regulates transcription of SYNJ2 [ENCODE-proximal, HOCOMOCO, PAZAR, ReMap, DoRothEA confidence B; PMID 19887448]
Phosphorylation at Tyr490 by SRC [PhosphoSite, REACH, RLIMS-P, Sparser; PMID 23076136]
Binding partners, no direction known: FYN [DOMINO, SPIKE; PMID 17474147]; GRB2 [HPRD, IntAct, Lit-BM-17, SPIKE; PMID 9388224, 17474147, 20936779]; ITSN2 [HPRD, Lit-BM-17, SPIKE; PMID 12421765, 22558309, 17145710]; NCK1 [DOMINO, HPRD, SPIKE; PMID 17474147, 10805734]; PIK3R1 [DOMINO, SPIKE; PMID 17474147]; RAC1 [HINT, HPRD, Lit-BM-17, SPIKE; PMID 11084340, 20936779]; SH3KBP1 [HINT, IntAct; PMID 15090612, 33961781]; SYNJ2BP [HPRD, Lit-BM-17; PMID 10357812]

Intercellular roles and location: intracellular, plasma membrane, receptor, transmembrane, transmembrane predicted